The CDC20-containing anaphase-promoting complex (APC/C) regulates the metaphase to anaphase transition (Human).
GO-CAM causal activity model. Organism: Homo sapiens.
Gene products: ANAPC11, ANAPC2, CDC20, ESPL1, PTTG1

Activities:
1. ubiquitin ligase complex scaffold activity, enabled by ANAPC2 (part of anaphase-promoting complex) [PMID 27509861]
   input: CDC20 [PMID 27509861]; ANAPC11 [PMID 27509861]
   part of: anaphase-promoting complex-dependent catabolic process [PMID 27509861]
   directly positively regulates (+) step 2 (CDC20 ubiquitin-like ligase-substrate adaptor activity) [PMID 27509861]

2. ubiquitin-like ligase-substrate adaptor activity, enabled by CDC20 (part of anaphase-promoting complex) [PMID 23091007]
   input: PTTG1 [PMID 23091007]
   part of: anaphase-promoting complex-dependent catabolic process (part of positive regulation of mitotic metaphase/anaphase transition) [PMID 23091007]
   provides input for step 3 (ANAPC11 ubiquitin protein ligase activity) [PMID 27509861]

3. ubiquitin protein ligase activity, enabled by ANAPC11 (part of anaphase-promoting complex) [PMID 27120157]
   input: PTTG1 [PMID 23091007]
   part of: anaphase-promoting complex-dependent catabolic process [PMID 27509861]
   directly negatively regulates (-) step 4 (PTTG1 cysteine-type endopeptidase inhibitor activity) [PMID 27120157]

4. cysteine-type endopeptidase inhibitor activity, enabled by PTTG1 [PMID 12194817]
   input: ESPL1 [PMID 12194817]
   part of: maintenance of meiotic sister chromatid cohesion [PMID 12194817]